Tgfb2 (MGI:MGI:98726)
GO-CAM causal activity model. Organism: Mus musculus.

Annotated activities:
- Tgfb2 acts causally upstream of or within axon guidance (occurs in 4th arch artery) [mutant phenotype: PMID 15528466]
- Tgfb2 acts causally upstream of or within extracellular matrix organization [mutant phenotype: PMID 11784073]
- Tgfb2 acts causally upstream of or within positive regulation of extrinsic apoptotic signaling pathway in absence of ligand [direct assay: PMID 8206089]
- Tgfb2 acts causally upstream of or within heart development (results in development of outflow tract aortic component) [mutant phenotype: PMID 15528466]
- Tgfb2 acts causally upstream of or within neuron fate commitment (results in commitment to neuron) [direct assay: PMID 15744664]
- Tgfb2 acts causally upstream of or within regulation of extracellular matrix organization (occurs in heart valve) [mutant phenotype: PMID 21780244]
- Tgfb2 acts causally upstream of or within blood vessel development (occurs in subclavian artery) [mutant phenotype: PMID 15528466]
- Tgfb2 acts causally upstream of or within blood vessel remodeling [mutant phenotype: PMID 12393102]
- Tgfb2 acts causally upstream of or within positive regulation of activation-induced cell death of T cells [direct assay: PMID 8206089]
- Tgfb2 acts causally upstream of or within negative regulation of cartilage development (occurs in mitral valve) [mutant phenotype: PMID 21780244]
- Tgfb2 acts causally upstream of or within blood vessel development (occurs in arch of aorta) [mutant phenotype: PMID 15528466]
- Tgfb2 acts causally upstream of or within extracellular matrix organization (occurs in arch of aorta) [mutant phenotype: PMID 15528466]
- Tgfb2 acts causally upstream of or within regulation of apoptotic process (occurs in arterial system) [mutant phenotype: PMID 12393102]
- Tgfb2 acts causally upstream of or within hair follicle development (results in development of hair follicle) [mutant phenotype: PMID 15630473]
- Tgfb2 acts causally upstream of or within skeletal system development (results in development of axial skeleton) [mutant phenotype: PMID 15531369]
- Tgfb2 acts causally upstream of or within heart valve morphogenesis (results in morphogenesis of heart valve) [mutant phenotype: PMID 21780244]
- Tgfb2 acts causally upstream of or within cartilage condensation [genetic interaction: PMID 8565825]
- Tgfb2 acts causally upstream of or within skeletal system development (results in development of cranium) [mutant phenotype: PMID 15531369]
- Tgfb2 has protein binding; input Nrep [physical interaction: PMID 14985127]
Other statements:
- Tgfb2 (located in extracellular region (part of vestibular epithelium)) [direct assay: PMID 8164195]